Reaction: 2 NADH + Phosphatidylethanolamine (18:1(11Z)/18:3(5Z,9Z,12Z)) + O2 = Phosphatidylethanolamine (18:1(11Z)/18:4(5Z,9Z,12Z,15Z)) + 2 NAD(+) + 2 H2O
Not balanced or not checked.
Compounds:
- NADH (MNXM10; chebi:57945), C21H27N7O14P2, charge -2, SMILES NC(=O)C1=CN([C@@H]2O[C@H](COP(=O)([O-])OP(=O)([O-])OC[C@H]3O[C@@H](N4C=NC5=C4N=CN=C5N)[C@H](O)[C@@H]3O)[C@@H](O)[C@H]2O)C=CC1
- Phosphatidylethanolamine (18:1(11Z)/18:3(5Z,9Z,12Z)) (MNXM145917; biggM:pe18111Z1835Z9Z12Z)
- O2 (MNXM735438; chebi:15379), O2, charge 0, SMILES O=O
- Phosphatidylethanolamine (18:1(11Z)/18:4(5Z,9Z,12Z,15Z)) (MNXM146215; biggM:pe18111Z1845Z9Z12Z15Z)
- NAD(+) (MNXM8; chebi:57540), C21H26N7O14P2, charge -1, SMILES NC(=O)C1=CC=C[N+]([C@@H]2O[C@H](COP(=O)([O-])OP(=O)([O-])OC[C@H]3O[C@@H](N4C=NC5=C4N=CN=C5N)[C@H](O)[C@@H]3O)[C@@H](O)[C@H]2O)=C1
- H2O (WATER; mnx:WATER), H2O, charge 0, SMILES [H]O[H]

The same reaction in each source database:
- BiGG: 2 H2O H2O + 2 Nicotinamide adenine dinucleotide + Phosphatidylethanolamine (18:1(11Z)/18:4(5Z,9Z,12Z,15Z)) = 2 Nicotinamide adenine dinucleotide - reduced + O2 O2 + Phosphatidylethanolamine (18:1(11Z)/18:3(5Z,9Z,12Z))
- ModelSEED: 2 NADH + O2 + 2 H+ + phosphatidylethanolamine (18:1(11Z)/18:3(5Z,9Z,12Z)) = 2 H2O + 2 NAD + phosphatidylethanolamine (18:1(11Z)/18:4(5Z,9Z,12Z,15Z))

Names: Linoleate desaturase (18:1(11Z)/18:4(5Z,9Z,12Z,15Z)) (PE); linoleate desaturase (18:1(11Z)/18:4(5Z,9Z,12Z,15Z)) (PE); R_PEDS18111Z1845Z9Z12Z15Z

Source identifiers: BiGG PEDS18111Z1845Z9Z12Z15Z, ModelSEED rxn35017
MetaNetX MNXR102473
